UTP18 (UTP18, small subunit (SSU) processome component, homolog (yeast))
Signalling relations curated in SPIKE. Organism: Homo sapiens.

Interacts with: HCFC2 (Y2H) [PMID 17145710]; KMT2A (Y2H) [PMID 17145710]